(8S)-8-Amino-7-oxononanoate + Protein lysine + NADH + H+ <=> [Protein]-N6-[(2S,3R)-2-amino-8-carboxyoctan-3-yl]-L-lysine + H2O + NAD+
KEGG reaction R12952

## Equation
(8S)-8-Amino-7-oxononanoate + Protein lysine + NADH + H+ <=> [Protein]-N6-[(2S,3R)-2-amino-8-carboxyoctan-3-yl]-L-lysine + H2O + NAD+

## Compounds
H2O (C00001, H2O)
NAD+ (C00003, C21H28N7O14P2)
NADH (C00004, C21H29N7O14P2)
H+ (C00080, H)
Protein lysine (C02188, C7H13N3O2R2)
(8S)-8-Amino-7-oxononanoate (C22463, C9H17NO3)
[Protein]-N6-[(2S,3R)-2-amino-8-carboxyoctan-3-yl]-L-lysine (C22465, C16H30N4O4R2)

## Enzymes
8-amino-7-oxononanoate carboxylating dehydrogenase (EC 2.6.1.121)

## Comment
the first step of two-step reaction (see R12948, R12952+R12953)
NADPH (see R12949)
